Equation: Mur2Ac(oyl-L-Ala-gamma-D-Glu-L-Lys-D-Ala-D-Ala)-di-trans,octa-cis-undecaprenyl diphosphate + UDP-N-acetyl-alpha-D-glucosamine = beta-D-GlcNAc-(1->4)-Mur2Ac(oyl-L-Ala-gamma-D-Glu-L-Lys-D-Ala-D-Ala)-di-trans,octa-cis-undecaprenyl diphosphate + UDP + H(+)
Left side:
- Mur2Ac(oyl-L-Ala-gamma-D-Glu-L-Lys-D-Ala-D-Ala)-di-trans,octa-cis-undecaprenyl diphosphate [undecaprenyldiphosphonato-N-acetylmuramoyl-L-alanyl-D-γ-glutamyl-L-lysyl-D-alanyl-D-alanine(3−)]: CHEBI:60032; formula C86H140N7O21P2, charge -3; SMILES CC(=O)N[C@H]1[C@@H](OP(=O)([O-])OP(=O)([O-])OC/C=C(/C)CC/C=C(/C)CC/C=C(/C)CC/C=C(/C)CC/C=C(/C)CC/C=C(/C)CC/C=C(/C)CC/C=C(/C)CC/C=C(\C)CC/C=C(\C)CCC=C(C)C)O[C@H](CO)[C@@H](O)[C@@H]1O[C@H](C)C(=O)N[C@@H](C)C(=O)N[C@H](CCC(=O)N[C@@H](CCCC[NH3+])C(=O)N[C@H](C)C(=O)N[C@H](C)C(=O)[O-])C(=O)[O-]
- UDP-N-acetyl-alpha-D-glucosamine [UDP-N-acetyl-α-D-glucosamine(2−)]: CHEBI:57705; formula C17H25N3O17P2, charge -2; SMILES CC(=O)N[C@H]1[C@@H](OP(=O)([O-])OP(=O)([O-])OC[C@H]2O[C@@H](n3ccc(=O)[nH]c3=O)[C@H](O)[C@@H]2O)O[C@H](CO)[C@@H](O)[C@@H]1O
Right side:
- beta-D-GlcNAc-(1->4)-Mur2Ac(oyl-L-Ala-gamma-D-Glu-L-Lys-D-Ala-D-Ala)-di-trans,octa-cis-undecaprenyl diphosphate [lipid II(3−)]: CHEBI:60033; formula C94H153N8O26P2, charge -3; SMILES CC(=O)N[C@H]1[C@H](O[C@H]2[C@H](O[C@H](C)C(=O)N[C@@H](C)C(=O)N[C@H](CCC(=O)N[C@@H](CCCC[NH3+])C(=O)N[C@H](C)C(=O)N[C@H](C)C(=O)[O-])C(=O)[O-])[C@@H](NC(C)=O)[C@@H](OP(=O)([O-])OP(=O)([O-])OC/C=C(/C)CC/C=C(/C)CC/C=C(/C)CC/C=C(/C)CC/C=C(/C)CC/C=C(/C)CC/C=C(/C)CC/C=C(/C)CC/C=C(\C)CC/C=C(\C)CCC=C(C)C)O[C@@H]2CO)O[C@H](CO)[C@@H](O)[C@@H]1O
- UDP [UDP(3−)]: CHEBI:58223; formula C9H11N2O12P2, charge -3; SMILES O=c1ccn([C@@H]2O[C@H](COP(=O)([O-])OP(=O)([O-])[O-])[C@@H](O)[C@H]2O)c(=O)[nH]1
- H(+) [hydron]: CHEBI:15378; formula H, charge 1; SMILES [H+]
Reaction SMILES (left to right): CC(=O)N[C@H]1[C@@H](OP(=O)([O-])OP(=O)([O-])OC/C=C(/C)CC/C=C(/C)CC/C=C(/C)CC/C=C(/C)CC/C=C(/C)CC/C=C(/C)CC/C=C(/C)CC/C=C(/C)CC/C=C(\C)CC/C=C(\C)CCC=C(C)C)O[C@H](CO)[C@@H](O)[C@@H]1O[C@H](C)C(=O)N[C@@H](C)C(=O)N[C@H](CCC(=O)N[C@@H](CCCC[NH3+])C(=O)N[C@H](C)C(=O)N[C@H](C)C(=O)[O-])C(=O)[O-].CC(=O)N[C@H]1[C@@H](OP(=O)([O-])OP(=O)([O-])OC[C@H]2O[C@@H](N3C=CC(=O)NC3=O)[C@H](O)[C@@H]2O)O[C@H](CO)[C@@H](O)[C@@H]1O>>CC(=O)N[C@H]1[C@H](O[C@H]2[C@H](O[C@H](C)C(=O)N[C@@H](C)C(=O)N[C@H](CCC(=O)N[C@@H](CCCC[NH3+])C(=O)N[C@H](C)C(=O)N[C@H](C)C(=O)[O-])C(=O)[O-])[C@@H](NC(C)=O)[C@@H](OP(=O)([O-])OP(=O)([O-])OC/C=C(/C)CC/C=C(/C)CC/C=C(/C)CC/C=C(/C)CC/C=C(/C)CC/C=C(/C)CC/C=C(/C)CC/C=C(/C)CC/C=C(\C)CC/C=C(\C)CCC=C(C)C)O[C@@H]2CO)O[C@H](CO)[C@@H](O)[C@@H]1O.O=C1C=CN([C@@H]2O[C@H](COP(=O)([O-])OP(=O)([O-])[O-])[C@@H](O)[C@H]2O)C(=O)N1.[H+]
Status: approved, chemically balanced.

Enzymes curated in Swiss-Prot (81 proteins, 81 organisms):
- Enterococcus faecalis (strain ATCC 700802 / V583): murG (O07109; by sequence model)
- Enterococcus hirae: murG (O07670; by sequence model)
- Lacticaseibacillus casei (strain BL23) (Lactobacillus casei): murG (B3WDY2; by sequence model)
- Lacticaseibacillus paracasei (strain ATCC 334 / BCRC 17002 / CCUG 31169 / CIP 107868 / KCTC 3260 / NRRL B-441) (Lactobacillus paracasei): murG (Q039R7; by sequence model)
- Lactiplantibacillus plantarum (strain ATCC BAA-793 / NCIMB 8826 / WCFS1) (Lactobacillus plantarum): murG (Q88V81; by sequence model)
- Lactobacillus acidophilus (strain ATCC 700396 / NCK56 / N2 / NCFM): murG (Q5FKV2; by sequence model)
- Lactobacillus delbrueckii subsp. bulgaricus (strain ATCC 11842 / DSM 20081 / BCRC 10696 / JCM 1002 / NBRC 13953 / NCIMB 11778 / NCTC 12712 / WDCM 00102 / Lb 14): murG (Q1GAT5; by sequence model)
- Lactobacillus delbrueckii subsp. bulgaricus (strain ATCC BAA-365 / Lb-18): murG (Q04B72; by sequence model)
- Lactobacillus gasseri (strain ATCC 33323 / DSM 20243 / BCRC 14619 / CIP 102991 / JCM 1131 / KCTC 3163 / NCIMB 11718 / NCTC 13722 / AM63): murG (Q042P9; by sequence model)
- Lactobacillus helveticus (strain DPC 4571): murG (A8YUN9; by sequence model)
- Lactobacillus johnsonii (strain CNCM I-12250 / La1 / NCC 533): murG (Q74JY4; by sequence model)
- Lactococcus lactis subsp. cremoris (strain MG1363): murG (A2RJQ4; by sequence model)
- Lactococcus lactis subsp. cremoris (strain SK11): murG (Q02XY0; by sequence model)
- Lactococcus lactis subsp. lactis (strain IL1403) (Streptococcus lactis): murG (Q9CF92; by sequence model)
- Latilactobacillus sakei subsp. sakei (strain 23K) (Lactobacillus sakei subsp. sakei): murG (Q38XM8; by sequence model)
- Leuconostoc citreum (strain KM20): murG (B1MXW0; by sequence model)
- Leuconostoc mesenteroides subsp. mesenteroides (strain ATCC 8293 / DSM 20343 / BCRC 11652 / CCM 1803 / JCM 6124 / NCDO 523 / NBRC 100496 / NCIMB 8023 / NCTC 12954 / NRRL B-1118 / 37Y): murG (Q03W35; by sequence model)
- Levilactobacillus brevis (strain ATCC 367 / BCRC 12310 / CIP 105137 / JCM 1170 / LMG 11437 / NCIMB 947 / NCTC 947) (Lactobacillus brevis): murG (Q03QH5; by sequence model)
- Ligilactobacillus salivarius (strain UCC118) (Lactobacillus salivarius): murG (Q1WTA0; by sequence model)
- Limosilactobacillus fermentum (strain NBRC 3956 / LMG 18251) (Lactobacillus fermentum): murG (B2GB78; by sequence model)
- Limosilactobacillus reuteri (strain DSM 20016) (Lactobacillus reuteri): murG (A5VJ33; by sequence model)
- Limosilactobacillus reuteri subsp. reuteri (strain JCM 1112) (Lactobacillus reuteri): murG (B2G6K5; by sequence model)
- Oenococcus oeni (strain ATCC BAA-331 / PSU-1): murG (Q04ET0; by sequence model)
- Pediococcus pentosaceus (strain ATCC 25745 / CCUG 21536 / LMG 10740 / 183-1w): murG (Q03EY2; by sequence model)
- Staphylococcus aureus (strain COL): murG (Q5HG02; by sequence model)
- Staphylococcus aureus (strain JH1): murG (A6U1N8; by sequence model)
- Staphylococcus aureus (strain JH9): murG (A5ISU9; by sequence model)
- Staphylococcus aureus (strain MRSA252): murG (Q6GGZ0; by sequence model)
- Staphylococcus aureus (strain MSSA476): murG (Q6G9E3; by sequence model)
- Staphylococcus aureus (strain MW2): murG (Q8NWR4; by sequence model)
- Staphylococcus aureus (strain Mu3 / ATCC 700698): murG (A7X2A2; by sequence model)
- Staphylococcus aureus (strain Mu50 / ATCC 700699): murG (P65481; by sequence model)
- Staphylococcus aureus (strain N315): murG (P65482; by sequence model)
- Staphylococcus aureus (strain NCTC 8325 / PS 47): murG (Q2FYL5; by sequence model)
- Staphylococcus aureus (strain Newman): murG (A6QGX0; by sequence model)
- Staphylococcus aureus (strain USA300 / TCH1516): murG (A8Z3Z7; by sequence model)
- Staphylococcus aureus (strain USA300): murG (Q2FH20; by sequence model)
- Staphylococcus aureus (strain bovine RF122 / ET3-1): murG (Q2YY01; by sequence model)
- Staphylococcus carnosus (strain TM300): murG (B9DNZ7; by sequence model)
- Staphylococcus epidermidis (strain ATCC 12228 / FDA PCI 1200): murG (Q8CMM3; by sequence model)
- Staphylococcus epidermidis (strain ATCC 35984 / DSM 28319 / BCRC 17069 / CCUG 31568 / BM 3577 / RP62A): murG (Q5HPC0; by sequence model)
- Staphylococcus haemolyticus (strain JCSC1435): murG (Q4L6C8; by sequence model)
- Staphylococcus saprophyticus subsp. saprophyticus (strain ATCC 15305 / DSM 20229 / NCIMB 8711 / NCTC 7292 / S-41): murG (Q49XM9; by sequence model)
- Streptococcus agalactiae serotype III (strain NEM316): murG (Q8E6P0; by sequence model)
- Streptococcus agalactiae serotype Ia (strain ATCC 27591 / A909 / CDC SS700): murG (Q3K2P3; by sequence model)
- Streptococcus agalactiae serotype V (strain ATCC BAA-611 / 2603 V/R): murG (Q8CX15; by sequence model)
- Streptococcus equi subsp. equi (strain 4047): murG (C0M6J2; by sequence model)
- Streptococcus equi subsp. zooepidemicus (strain H70): murG (C0MD54; by sequence model)
- Streptococcus equi subsp. zooepidemicus (strain MGCS10565): murG (B4U1U4; by sequence model)
- Streptococcus gordonii (strain Challis / ATCC 35105 / BCRC 15272 / CH1 / DL1 / V288): murG (A8AW15; by sequence model)
- Streptococcus mutans serotype c (strain ATCC 700610 / UA159): murG (Q8DVE2; by sequence model)
- Streptococcus pneumoniae (strain 70585): murG (C1C649; by sequence model)
- Streptococcus pneumoniae (strain ATCC 700669 / Spain 23F-1): murG (B8ZMZ7; by sequence model)
- Streptococcus pneumoniae (strain ATCC BAA-255 / R6): murG (Q8DQM1; by sequence model)
- Streptococcus pneumoniae (strain CGSP14): murG (B2IN77; by sequence model)
- Streptococcus pneumoniae (strain Hungary19A-6): murG (B1IAM4; by sequence model)
- Streptococcus pneumoniae (strain JJA): murG (C1CD52; by sequence model)
- Streptococcus pneumoniae (strain P1031): murG (C1CJF3; by sequence model)
- Streptococcus pneumoniae (strain Taiwan19F-14): murG (C1CQG5; by sequence model)
- Streptococcus pneumoniae serotype 19F (strain G54): murG (B5E2Z9; by sequence model)
- Streptococcus pneumoniae serotype 2 (strain D39 / NCTC 7466): murG (Q04LK0; by sequence model)
- Streptococcus pneumoniae serotype 4 (strain ATCC BAA-334 / TIGR4): murG (P0CB60; by sequence model)
- Streptococcus pyogenes serotype M1: murG (P65483; by sequence model)
- Streptococcus pyogenes serotype M12 (strain MGAS2096): murG (Q1JAT5; by sequence model)
- Streptococcus pyogenes serotype M12 (strain MGAS9429): murG (Q1JKY5; by sequence model)
- Streptococcus pyogenes serotype M18 (strain MGAS8232): murG (P65484; by sequence model)
- Streptococcus pyogenes serotype M2 (strain MGAS10270): murG (Q1JG11; by sequence model)
- Streptococcus pyogenes serotype M28 (strain MGAS6180): murG (Q48SK9; by sequence model)
- Streptococcus pyogenes serotype M3 (strain ATCC BAA-595 / MGAS315): murG (P0DC56; by sequence model)
- Streptococcus pyogenes serotype M3 (strain SSI-1): murG (P0DC57; by sequence model)
- Streptococcus pyogenes serotype M4 (strain MGAS10750): murG (Q1J5S6; by sequence model)
- Streptococcus pyogenes serotype M49 (strain NZ131): murG (B5XMA2; by sequence model)
- Streptococcus pyogenes serotype M5 (strain Manfredo): murG (A2RDL0; by sequence model)
- Streptococcus pyogenes serotype M6 (strain ATCC BAA-946 / MGAS10394): murG (Q5XB05; by sequence model)
- Streptococcus sanguinis (strain SK36): murG (A3CLN6; by sequence model)
- Streptococcus suis (strain 05ZYH33): murG (A4VTK4; by sequence model)
- Streptococcus suis (strain 98HAH33): murG (A4VZT9; by sequence model)
- Streptococcus thermophilus (strain ATCC BAA-250 / LMG 18311): murG (Q5M4Y1; by sequence model)
- Streptococcus thermophilus (strain ATCC BAA-491 / LMD-9): murG (Q03L97; by sequence model)
- Streptococcus thermophilus (strain CNRZ 1066): murG (Q5M0D4; by sequence model)
- Streptococcus uberis (strain ATCC BAA-854 / 0140J): murG (B9DUV6; by sequence model)

Literature: PMID:15131133, PMID:11699883

Enzyme classification: EC 2.4.1.227, undecaprenyldiphospho-muramoylpentapeptide beta-N-acetylglucosaminyltransferase
Gene Ontology function: GO:0050511 undecaprenyldiphospho-muramoylpentapeptide beta-N-acetylglucosaminyltransferase activity
Cross-references: MetaCyc RXN-8976; KEGG R05662
Rhea entry RHEA:23192.
